A biochemical reaction

Equation:
3alpha,21-Dihydroxy-5beta-pregnane-11,20-dione + NADP+ <=> 21-Hydroxy-5beta-pregnane-3,11,20-trione + NADPH + H+

Compounds:
* NADPH (C00005, C21H30N7O17P3)
* NADP+ (C00006, C21H29N7O17P3)
* H+ (C00080, H)
* 21-Hydroxy-5beta-pregnane-3,11,20-trione (C05477, C21H30O4)
* 3alpha,21-Dihydroxy-5beta-pregnane-11,20-dione (C05478, C21H32O4)

Substrate-product pairs:
* NADPH / NADP+ (RC00001)
* 21-Hydroxy-5beta-pregnane-3,11,20-trione / 3alpha,21-Dihydroxy-5beta-pregnane-11,20-dione (RC00144)

Pathways:
* Steroid hormone biosynthesis (map00140)

Name of this reaction: 3alpha,21-dihydroxy-5beta-pregnane-11,20-dione:NADP+ oxidoreductase (B-specific)
KEGG reaction R04843

Enzymes:
* 3alpha-hydroxysteroid 3-dehydrogenase (Si-specific) (EC 1.1.1.50)

Orthologs:
* 3alpha-hydroxysteroid 3-dehydrogenase / chlordecone reductase (AKR1C4, K00037): human AKR1C4
